Ortholog: forkhead box protein J2/3
KEGG ortholog K09403
Symbol: FOXJ2_3

Functional classification
* KEGG Orthology (KO) > Brite Hierarchies > Protein families: genetic information processing > Transcription factors
* Transcription factors > Eukaryotic type > Helix-turn-helix > Fork head/winged helix other regulators

Genes in model organisms
* Homo sapiens (human): FOXJ3, FOXJ2
* Mus musculus (house mouse): Foxj3, Foxj2
* Rattus norvegicus (rat): Foxj3, Foxj2
* Danio rerio (zebrafish): foxj2, foxj3

References
* Landgren H and Carlsson P. FoxJ3, a novel mammalian forkhead gene expressed in neuroectoderm, neural crest, and myotome. Dev Dyn 231:396-401 (2004) doi:10.1002/dvdy.20131
* Granadino B et al. Fhx (Foxj2) expression is activated during spermatogenesis and very early in embryonic development. Mech Dev 97:157-60 (2000) doi:10.1016/S0925-4773(00)00410-X
